Dequalinium
Electrophorus electricus, Comparative Toxicogenomics Database, MeSH D003868

Dequalinium results in decreased activity of protein:
- ACHE (PMID 33400519)
